MNXR144518: UDPgalactose:procollagen-5-hydroxy-L-lysine D-galactosyltransferase

Reaction: UDP (MNXM1102128) + 2 H(+) (MNXM1) + 5-(D-Galactosyloxy)-L-lysine-procollagen (MNXM78106) = UDP-alpha-D-galactose (MNXM1104754) + 5-Hydroxylysine (MNXM730027)
Mass and charge balanced.
Compounds:
- UDP (MNXM1102128; chebi:58223), C9H11N2O12P2, charge -3, SMILES O=C1C=CN([C@@H]2O[C@H](COP(=O)([O-])OP(=O)([O-])[O-])[C@@H](O)[C@H]2O)C(=O)N1
- H(+) (MNXM1; mnx:PROTON), H, charge 1, SMILES [H+]
- 5-(D-Galactosyloxy)-L-lysine-procollagen (MNXM78106; keggC:C04487), C13H23N3O8*2, charge 0, SMILES [*]NC(=O)[C@H](CC[C@H](CN)O[C@@H]1O[C@H](CO)[C@H](O)[C@H](O)[C@H]1O)NC([*])=O
- UDP-alpha-D-galactose (MNXM1104754; chebi:66914), C15H22N2O17P2, charge -2, SMILES O=C1C=CN([C@@H]2O[C@H](COP(=O)([O-])OP(=O)([O-])O[C@H]3O[C@H](CO)[C@H](O)[C@H](O)[C@H]3O)[C@@H](O)[C@H]2O)C(=O)N1
- 5-Hydroxylysine (MNXM730027; seedM:cpd00889), C7H14N3O3*2, charge 1, SMILES [*]NC(=O)[C@H](CC[C@@H](O)C[NH3+])NC([*])=O
EC numbers: 2.4.1.50 (procollagen galactosyltransferase)

The same reaction in each source database:
- ModelSEED rxn02423 (UDPgalactose:procollagen-5-hydroxy-L-lysine D-galactosyltransferase; R03380; UDP-alpha-D-galactose:procollagen-5-hydroxy-L-lysine D-galactosyltransferase): UDP-galactose + 5-Hydroxylysine = UDP + Procollagen 5-(D-galactosyl)-L-lysine
